Regulated entity: ISCA1-ISCA2 mitochondrial iron-sulfur protein assembly complex
Type: complex
Organism: Homo sapiens
Identifier: SIGNOR-C641
Members: ISCA1, ISCA2

Curated causal relations that act on it:
1. ISCA1 (Iron-sulfur cluster assembly 1 homolog, mitochondrial) is a component of ISCA1-ISCA2 mitochondrial iron-sulfur protein assembly complex (complex).
  Evidence (PMID 25347204): We found that (i) ISCA2 binds either [2Fe-2S] or [4Fe-4S] cluster in a dimeric state, and (ii) two molecules of [2Fe-2S](2+) GRX5 donate their cluster to a heterodimeric ISCA1/ISCA2 complex. This complex acts as an "assembler" of [4Fe-4S] clusters; i.e., the two GRX5-donated [2Fe-2S](2+) clusters generate a [4Fe-4S](2+) cluster. The formation of the same [4Fe-4S](2+) cluster-bound heterodimeric species is also observed by having first one [2Fe-2S](2+) cluster transferred from GRX5 to each individual ISCA1 and ISCA2 proteins to form [2Fe-2S](2+) ISCA2 and [2Fe-2S](2+) ISCA1, and then mixing them together.
2. ISCA2 (Iron-sulfur cluster assembly 2 homolog, mitochondrial) is a component of ISCA1-ISCA2 mitochondrial iron-sulfur protein assembly complex (complex).
  Evidence (PMID 25347204): We found that (i) ISCA2 binds either [2Fe-2S] or [4Fe-4S] cluster in a dimeric state, and (ii) two molecules of [2Fe-2S](2+) GRX5 donate their cluster to a heterodimeric ISCA1/ISCA2 complex. This complex acts as an "assembler" of [4Fe-4S] clusters; i.e., the two GRX5-donated [2Fe-2S](2+) clusters generate a [4Fe-4S](2+) cluster. The formation of the same [4Fe-4S](2+) cluster-bound heterodimeric species is also observed by having first one [2Fe-2S](2+) cluster transferred from GRX5 to each individual ISCA1 and ISCA2 proteins to form [2Fe-2S](2+) ISCA2 and [2Fe-2S](2+) ISCA1, and then mixing them together.